Kinetic measurements of one enzymatic reaction
Staphylococcus aureus: enoyl-[acyl-carrier-protein] reductase (NADPH, A-specific) (EC 1.3.1.39).
  reverse direction; rate law Competitive inhibition; recombinant; pH 7.8, 22 °C; concentration(Triclosan) 0 to 2e-06 M, Ki(Triclosan) 5.6e-09 ± 2e-10 M, Ki(Triclosan) 2.164e-07 ± 7.5e-09 M, concentration(NADPH) 0 to 0.0004 M, concentration(trans-Dodec-2-enoyl-[acp]) 2e-05 M, concentration(unknown compound) 5e-08 M, concentration(NADP+) 0.00025 M
Staphylococcus aureus: enoyl-[acyl-carrier-protein] reductase (NADPH, A-specific) (EC 1.3.1.39), fabI (Q2FZQ3). Source: Mechanism and inhibition of saFabI, the enoyl reductase from Staphylococcus aureus (PMID 18335995).
  reverse direction; rate law Sequential ordered Bi Bi; recombinant; pH 7.8, 25 °C; Km(trans-Dodec-2-enoyl-[acp]) 4.5e-06 ± 5e-07 M, concentration(trans-Dodec-2-enoyl-[acp]) 4.4e-06 to 1.5e-05 M, kcat/Km(NADPH) 3.067e+04 ± 5183 M^-1 s^-1, kcat 2.17 ± 0.1517 s^-1, kcat/Km(trans-Dodec-2-enoyl-[acp]) 4.917e+05 ± 8.333e+04 M^-1 s^-1, Kd(trans-Dodec-2-enoyl-[acp]) 2.3e-06 M, concentration(NADPH) 5e-05 to 0.00025 M, concentration(unknown compound) 5e-08 M, Km(NADPH) 7.08e-05 ± 6e-06 M
  reverse direction
  reverse direction; inhibited by Triclosan; rate law Uncompetitive inhibition; recombinant; pH 7.8, 22 °C; concentration(NADP+) 2e-05 to 0.0008 M, Ki(Triclosan) 3.751e-07 ± 2.03e-08 M, concentration(Triclosan) 0 to 2e-06 M, Ki(Triclosan) 4.9e-09 ± 6e-10 M, concentration(NADPH) 0.00025 M, concentration(unknown compound) 5e-08 M, concentration(trans-Dodec-2-enoyl-[acp]) 2e-05 M
  reverse direction; inhibited by 5-Ethyl-2-phenoxyphenol; rate law Uncompetitive inhibition; recombinant; pH 7.8, 22 °C; concentration(NADPH) 0.00025 M, concentration(5-Ethyl-2-phenoxyphenol) 0 to 2e-06 M, concentration(trans-Dodec-2-enoyl-[acp]) 2e-05 M, Ki(5-Ethyl-2-phenoxyphenol) 2.731e-07 ± 1.32e-08 M, Ki(5-Ethyl-2-phenoxyphenol) 8.3e-09 ± 8e-10 M, concentration(unknown compound) 5e-08 M, concentration(NADP+) 2e-05 to 0.0008 M
  reverse direction; inhibited by 5-Chloro-2-phenoxyphenol; rate law Uncompetitive inhibition; recombinant; pH 7.8, 22 °C; concentration(NADPH) 0.00025 M, concentration(NADP+) 2e-05 to 0.0008 M, concentration(trans-Dodec-2-enoyl-[acp]) 2e-05 M, concentration(unknown compound) 5e-08 M, Ki(5-Chloro-2-phenoxyphenol) 2e-09 ± 2e-10 M, concentration(5-Chloro-2-phenoxyphenol) 0 to 2e-06 M, Ki(5-Chloro-2-phenoxyphenol) 4.87e-08 ± 1.6e-09 M
  reverse direction; inhibited by Triclosan
  reverse direction; inhibited by 5-Ethyl-2-phenoxyphenol
  reverse direction; inhibited by 5-Chloro-2-phenoxyphenol

Reaction: NADP+ + Dodecanoyl-[acyl-carrier protein] <-> H+ + NADPH + trans-Dodec-2-enoyl-[acp] (SABIO-RK)